Relations of Homo sapiens MIR548A1HG in Comparative Toxicogenomics Database, through Pathway Commons

MIR548A1HG is affected by aristolochic acid A [PMID 33212167].